One subsystem of OptFlux repository model iAbaylyiV4, a genome-scale metabolic model of Acinetobacter baylyi ADP1: 1 reaction and 1 gene.
The model file names no subsystems; reactions are grouped by the subsystem or pathway that their identifiers have in BiGG, VMH, KEGG or MetaCyc, so a group may be only a fragment of its pathway.

1. phosphoribosylglycinamide formyltransferase
   5-phospho-ribosyl-glycineamide + 10-formyl-thf => 5'-phosphoribosyl-n-formylglycineamide + thf  (cytosol)
   Genes: purN

Subsystem: superpathway of tetrahydrofolate biosynthesis and salvage